octanoate + holo-[ACP] + ATP = octanoyl-[ACP] + AMP + diphosphate
Rhea reaction RHEA:28022

Left side:
- octanoate: CHEBI:25646; formula C8H15O2, charge -1; SMILES CCCCCCCC(=O)[O-]
- holo-[ACP]: GENERIC:9685; reactive part O-(pantetheine-4'-phosphoryl)-L-serine residue (CHEBI:64479)
- ATP [ATP(4−)]: CHEBI:30616; formula C10H12N5O13P3, charge -4; SMILES Nc1ncnc2c1ncn2[C@@H]1O[C@H](COP(=O)([O-])OP(=O)([O-])OP(=O)([O-])[O-])[C@@H](O)[C@H]1O
Right side:
- octanoyl-[ACP]: GENERIC:9636; reactive part O-(S-octanoylpantetheine-4'-phosphoryl)-L-serine residue (CHEBI:78463)
- AMP [adenosine 5'-monophosphate(2−)]: CHEBI:456215; formula C10H12N5O7P, charge -2; SMILES Nc1ncnc2c1ncn2[C@@H]1O[C@H](COP(=O)([O-])[O-])[C@@H](O)[C@H]1O
- diphosphate [diphosphate(3−)]: CHEBI:33019; formula HO7P2, charge -3; SMILES O=P([O-])([O-])OP(=O)([O-])O
Reaction SMILES (left to right): CCCCCCCC(=O)[O-].*N[C@@H](COP(=O)([O-])OCC(C)(C)[C@@H](O)C(=O)NCCC(=O)NCCS)C(*)=O.NC1=NC=NC2=C1N=CN2[C@@H]1O[C@H](COP(=O)([O-])OP(=O)([O-])OP(=O)([O-])[O-])[C@@H](O)[C@H]1O>>*N[C@@H](COP(=O)([O-])OCC(C)(C)[C@@H](O)C(=O)NCCC(=O)NCCSC(=O)CCCCCCC)C(*)=O.NC1=NC=NC2=C1N=CN2[C@@H]1O[C@H](COP(=O)([O-])[O-])[C@@H](O)[C@H]1O.O=P([O-])([O-])OP(=O)([O-])O
Status: approved, chemically balanced.
Cross-references: EcoCyc RXN-5741; MetaCyc RXN-5741
Comment: Multi-step reaction: RHEA:64996 and RHEA:65000
Specific form of: a medium-chain fatty acid + holo-[ACP] + ATP = a medium-chain fatty acyl-[ACP] + AMP + diphosphate (RHEA:50460)

Enzymes curated in Swiss-Prot (2 proteins, 2 organisms):
- Mycobacterium tuberculosis (strain ATCC 25618 / H37Rv): fadD10, Medium/long-chain-fatty-acid--[acyl-carrier-protein] ligase FadD10 (P9WQ55; physiological direction left-to-right; experimental; PMID:22451903)
- Streptomyces coeruleorubidus: scoC, Fatty acid--[acyl-carrier-protein] ligase ScoC (P0DX14; physiological direction left-to-right; experimental; PMID:28634299)

Literature: PMID:22451903
